Curated chemical-gene interactions, Comparative Toxicogenomics Database
Organism: Poeciliopsis lucida

The compound results in decreased activity of protein:
- CYP1A (PMID 23064032)

The compound results in increased activity of protein:
- CYP1A (PMID 23064032)

Compound: Omeprazole (MeSH D009853)
